Text mining of the figure suggests these Homo sapiens genes: LIF, FADD, GSK3B, STAT3, CCND1, CDKN1A

Caption: The RISK pathway is activated by opioid peptides, bradykinins, adenosine, receptor tyrosine kinase G protein-coupled receptors, erythropoietin, cytokines, insulin, or insulin-like growth factor-1. The cGMP/PKG pathway is activated by external stimuli (ANP and BNP) via the activation of natriuretic peptide receptors A and B. The SAFE pathway is activated by IL-6, IL-11, leukemia inhibitory factor (LIF), or TNF-α via the glycoprotein 130 receptor or TNF-α type 2 receptor. Among these pathways, the potential m6A methylation targets have been labeled with pink circle.
Paper: N6-methyladenosine (m6A) methylation in ischemia–reperfusion injury. Weifeng Yao, et al. Cell Death Dis. 2020 Jun;11(6):478. PMC7314846, Fig. 3
Pathway figure: N6-methyladenosine (m6A) methylation in ischemia–reperfusion injury
